Stat6 (MGI:MGI:103034)
GO-CAM causal activity model. Organism: Mus musculus.

Annotated activities:
- Stat6 has RNA polymerase II cis-regulatory region sequence-specific DNA binding; input Zfp157 [direct assay: PMID 22588720]
- Stat6 has RNA polymerase II cis-regulatory region sequence-specific DNA binding; input Ighe [direct assay: PMID 10490661]
- Stat6 acts causally upstream of or within negative regulation of type 2 immune response [genetic interaction: PMID 10438949]
- Stat6 acts causally upstream of or within negative regulation of transcription by RNA polymerase II (input Foxp3) [mutant phenotype: PMID 18997793]
- Stat6 acts causally upstream of or within T-helper 1 cell lineage commitment [genetic interaction: PMID 20706986]
- Stat6 acts causally upstream of or within mammary gland epithelial cell proliferation (occurs in mammary gland; acts on population of mammary gland epithelial cell) [mutant phenotype: PMID 22588720]
- Stat6 acts causally upstream of or within positive regulation of transcription by RNA polymerase II (input Ecm1) [mutant phenotype: PMID 21217760]
- Stat6 acts causally upstream of or within signal transduction [mutant phenotype: PMID 17658279]
- Stat6 acts causally upstream of or within mammary gland morphogenesis [mutant phenotype: PMID 22588720]
- Stat6 acts causally upstream of or within positive regulation of isotype switching to IgE isotypes [genetic interaction: PMID 10490661]
- Stat6 acts causally upstream of or within regulation of cell population proliferation (occurs in bone marrow) [direct assay: PMID 12093868]
- Stat6 acts causally upstream of or within positive regulation of transcription by RNA polymerase II [genetic interaction: PMID 9110977]
- Stat6 acts causally upstream of or within negative regulation of transcription by RNA polymerase II (input Gata3) [direct assay: PMID 20956546]
- Stat6 has sequence-specific DNA binding; input Ighe [direct assay: PMID 15659391]
Other statements:
- Stat6 (located in cytoplasm) [direct assay: PMID 12093868]
- Stat6 (located in nucleus) [direct assay: PMID 12093868]